Phosphatidylcholine Biosynthesis PC(11D5/13M5) (SMP0030257, PW031139)

Organism: Homo sapiens
Category: Metabolite Pathway / Metabolic

Description:
Phosphatidylcholines (PC) are a class of phospholipids that incorporate a phosphocholine headgroup into a diacylglycerol backbone. They are the most abundant phospholipid in eukaryotic cell membranes and has both structural and signalling roles. In eukaryotes, there exist two phosphatidylcholine biosynthesis pathways: the Kennedy pathway and the methylation pathway. The Kennedy pathway begins with the direct phosphorylation of free choline into phosphocholine followed by conversion into CDP-choline and subsequently phosphatidylcholine. It is the major synthesis route in animals. The methylation pathway involves the 3 successive methylations of phosphatidylethanolamine to form phosphatidylcholine. The first reaction of the Kennedy pathway involves the cytosol-localized enzyme choline/ethanolamine kinase catalyzing the conversion of choline into phosphocholine. Second, choline-phosphate cytidylyltransferase, localized to the endoplasmic reticulum membrane, catalyzes the conversion of phosphocholine to CDP-choline. Last, choline/ethanolaminephosphotransferase catalyzes phosphatidylcholine biosynthesis from CDP-choline. It requires either magnesium or manganese ions as cofactors. A parallel Kennedy pathway forms phosphatidylethanolamine from ethanolamine - the only difference being a different enzyme, ethanolamine-phosphate cytidylyltransferase, catalyzing the second step. Phosphatidylethanolamine is also synthesized from phosphatidylserine in the mitochondrial membrane by phosphatidylserine decarboxylase. Phosphatidylethanolamine funnels into the methylation pathway in which phosphatidylethanolamine N-methyltransferase (PEMT) then catalyzes three sequential N-methylation steps to convert phosphatidylethanolamine to phosphatidylcholine. PEMT uses S-adenosyl-L-methionine as a methyl donor.

Reactions and transport:
1. PS(11D5/13M5) => PE(11D5/13M5) + Carbon dioxide; enzyme: Phosphatidylserine decarboxylase proenzyme (PISD)
2. PE(11D5/13M5) + S-Adenosylmethionine => S-Adenosylhomocysteine + PE-NMe(11D5/13M5); enzyme: Phosphatidylethanolamine N-methyltransferase (PEMT)
3. PE-NMe(11D5/13M5) + S-Adenosylmethionine => PE-NMe2(11D5/13M5) + S-Adenosylhomocysteine; enzyme: Phosphatidylethanolamine N-methyltransferase (PEMT); EC 2.1.1.71
4. PE-NMe2(11D5/13M5) + S-Adenosylmethionine => S-Adenosylhomocysteine + PC(11D5/13M5); enzyme: Phosphatidylethanolamine N-methyltransferase (PEMT); EC 2.1.1.71
5. Ethanolamine + Adenosine triphosphate => Adenosine diphosphate + Hydrogen Ion + O-Phosphoethanolamine; enzyme: Choline kinase alpha (CHKA); EC 2.7.1.82
6. Cytidine triphosphate + O-Phosphoethanolamine => CDP-Ethanolamine + Pyrophosphate; enzyme: Ethanolamine-phosphate cytidylyltransferase (PCYT2); EC 2.7.7.14
7. CDP-Ethanolamine + DG(11D5/13M5/0:0) => Cytidine monophosphate + PE(11D5/13M5); enzyme: Choline/ethanolaminephosphotransferase 1 (CEPT1)
8. Choline + Adenosine triphosphate => Adenosine diphosphate + Phosphorylcholine; enzyme: Choline kinase alpha (CHKA)
9. Cytidine triphosphate + Phosphorylcholine => CDP-Choline + Pyrophosphate; enzyme: Choline-phosphate cytidylyltransferase A (PCYT1A); EC 2.7.7.15
10. DG(11D5/13M5/0:0) + CDP-Choline => Cytidine monophosphate + PC(11D5/13M5) + Hydrogen Ion; enzyme: Choline/ethanolaminephosphotransferase 1 (CEPT1)

Proteins:
Phosphatidylethanolamine N-methyltransferase (PEMT, Q9UBM1); Phosphatidylserine decarboxylase proenzyme (PISD, Q9UG56); Ethanolamine-phosphate cytidylyltransferase (PCYT2, Q99447); Choline/ethanolaminephosphotransferase 1 (CEPT1, Q9Y6K0); Choline kinase alpha (CHKA, P35790); Choline-phosphate cytidylyltransferase A (PCYT1A, P49585)

Metabolites:
Adenosine diphosphate; Adenosine triphosphate; CDP-Choline; CDP-Ethanolamine; Carbon dioxide; Choline; Cytidine monophosphate; Cytidine triphosphate; DG(11D5/13M5/0:0); Ethanolamine; Hydrogen Ion; O-Phosphoethanolamine; PC(11D5/13M5); PE(11D5/13M5); PE-NMe(11D5/13M5); PE-NMe2(11D5/13M5); PS(11D5/13M5); Phosphorylcholine; Pyrophosphate; S-Adenosylhomocysteine; S-Adenosylmethionine

References:
PMID 19915674, PMID 22791820, PMID 10893425, PMID 24387990, PMID 24387991, PMID 7918629, PMID 9083101, PMID 14702039